MAP3K3 (Homo sapiens): relations recorded in INOH
The pairs below are inferred automatically from reactions and complexes. Any citations are for those, not for the pair itself. Where INOH names a whole class, such as kinases, every member is listed, tested or not.

MAP3K3 changes the state of AKT1 [PMID 13678960, 15996891, 16303314]; AKT2 [PMID 13678960, 15996891, 16303314]; AKT3 [PMID 13678960, 15996891, 16303314].
MAP3K3 controls phosphorylation of AKT1 [PMID 15996891, 16303314]; AKT2 [PMID 15996891, 16303314]; AKT3 [PMID 15996891, 16303314].